A KEGG ortholog group

## Pathways
PI3K-Akt signaling pathway (map04151)
B cell receptor signaling pathway (map04662)

Name of this ortholog: phosphoinositide 3-kinase adapter protein 1
KEGG ortholog K12230
Symbol: PIK3AP1, BCAP

## Genes in model organisms
Homo sapiens (human): PIK3AP1
Mus musculus (house mouse): Pik3ap1
Rattus norvegicus (rat): Pik3ap1
Danio rerio (zebrafish): pik3ap1

## References
Okada T et al. BCAP: the tyrosine kinase substrate that connects B cell receptor to phosphoinositide 3-kinase activation. Immunity 13:817-27 (2000) doi:10.1016/S1074-7613(00)00079-0
